MNXR146505: tetra-arabinofuranoside synthesis

Reaction: 3 trans,octa-cis-decaprenylphospho-beta-D-arabinofuranose (MNXM1372587) + D-arabinose (MNXM544) = 3 (E,E,E,E,E,E,E,Z,Z) decaprenyl phosphate (MNXM733080) + Tetra-arabinofuranoside (MNXM7795)
Not balanced or not checked.
Compounds:
- trans,octa-cis-decaprenylphospho-beta-D-arabinofuranose (MNXM1372587; chebi:65066), C55H90O8P, charge -1, SMILES CC(C)=CCC/C(C)=C/CC/C(C)=C\CC/C(C)=C\CC/C(C)=C\CC/C(C)=C\CC/C(C)=C\CC/C(C)=C\CC/C(C)=C\CC/C(C)=C\COP(=O)([O-])O[C@@H]1O[C@H](CO)[C@@H](O)[C@@H]1O
- D-arabinose (MNXM544; chebi:46994), C5H10O5, charge 0, SMILES OC1OC[C@@H](O)[C@@H](O)[C@@H]1O
- (E,E,E,E,E,E,E,Z,Z) decaprenyl phosphate (MNXM733080; seedM:cpd15941)
- Tetra-arabinofuranoside (MNXM7795; biggM:tarab__D)

The same reaction in each source database:
- ModelSEED rxn10664 (tetra-arabinofuranoside synthesis; TAS): D-Arabinose + 3 decaprenylphosphoryl-beta-D-arabinofuranose = 3 (E,E,E,E,E,E,E,Z,Z) decaprenyl phosphate + tetra-arabinofuranoside
